omega-Conotoxin GVIA
Sus scrofa, Comparative Toxicogenomics Database, MeSH D020866

Interactions in context:
- omega-Conotoxin GVIA inhibits the reaction [ADCYAP1 protein alternative form results in decreased susceptibility to 15-Hydroxy-11 alpha,9 alpha-(epoxymethano)prosta-5,13-dienoic Acid] (PMID 14662737)
- omega-Conotoxin GVIA inhibits the reaction [Enkephalin, Ala(2)-MePhe(4)-Gly(5)- inhibits the reaction [OPRM1 protein results in increased transport of Barium]] (PMID 12031848)
- omega-Conotoxin GVIA inhibits the reaction [VIP protein results in decreased susceptibility to 15-Hydroxy-11 alpha,9 alpha-(epoxymethano)prosta-5,13-dienoic Acid] (PMID 14662737)
